Organism: Proteus mirabilis (strain HI4320)

Sub-pathway: dimethylallyl diphosphate from (2E)-4-hydroxy-3-methylbutenyl diphosphate
Step 1 of 1: 4-hydroxy-3-methylbut-2-enyl diphosphate reductase, gene ispH (PMI0018), UniProt B4F2T8, EC 1.17.7.4
  isopentenyl diphosphate + 2 oxidized [2Fe-2S]-[ferredoxin] + H2O = (2E)-4-hydroxy-3-methylbut-2-enyl diphosphate + 2 reduced [2Fe-2S]-[ferredoxin] + 2 H(+) [RHEA:24488]
  dimethylallyl diphosphate + 2 oxidized [2Fe-2S]-[ferredoxin] + H2O = (2E)-4-hydroxy-3-methylbut-2-enyl diphosphate + 2 reduced [2Fe-2S]-[ferredoxin] + 2 H(+) [RHEA:24825]
  Cofactors: [4Fe-4S] cluster
  Function: Catalyzes the conversion of 1-hydroxy-2-methyl-2-(E)-butenyl 4-diphosphate (HMBPP) into a mixture of isopentenyl diphosphate (IPP) and dimethylallyl diphosphate (DMAPP). Acts in the terminal step of the DOXP/MEP pathway for isoprenoid precursor biosynthesis.
  Evidence for the pathway: by sequence model

Pathway: dimethylallyl diphosphate biosynthesis (isoprenoid biosynthesis) in Proteus mirabilis (strain HI4320).
